ZNF200 (Homo sapiens): relations recorded in Comparative Toxicogenomics Database

ZNF200 is affected by (S)-colchicine [PMID 24211769]; Arsenic [PMID 27838757]; N(alpha)-methyl-L-tryptophan [PMID 31054353]; adenine [PMID 24211769]; aflatoxin B1 [PMID 27153756, 28458013]; atrazine [PMID 22378314]; benzo[a]pyrene [PMID 27901495]; cadmium atom [PMID 35301059]; cisplatin [PMID 24211769, 27594783]; clothianidin [PMID 31626844]; copper(II) sulfate [PMID 19549813]; doxorubicin [PMID 29803840]; ethyl methanesulfonate [PMID 23649840]; etoposide [PMID 24211769]; formaldehyde [PMID 20655997]; iron dichloride [PMID 35984750]; methyl methanesulfonate [PMID 23649840]; mitomycin C [PMID 24211769]; motexafin gadolinium [PMID 16357179]; nickel atom [PMID 25583101]; paracetamol [PMID 22230336]; sodium arsenite [PMID 25879800]; sunitinib [PMID 31533062]; temozolomide [PMID 31758290]; valproic acid [PMID 23179753, 25979313].
ZNF200 is affected by zinc acetate [PMID 16357179].